Published model T_Maritima: Glycolipid Synthesis
Organism: Thermotoga maritima MSB8
2 reactions.
The model file names no subsystems; reactions are grouped by the subsystem or pathway that their identifiers have in BiGG, VMH, KEGG or MetaCyc, so a group may be only a fragment of its pathway.

- Decanoyl-ACP (n-C10:0ACP) + 2 D-Glucose + Glycerol + 2 Palmitoyl-ACP (n-C16:0ACP) => 3 acyl carrier protein + Thermotoga maritima glycolipid 1 + 2 H2O in the cytoplasm. Thermotoga maritima glycolipid 1 formation, no gene assigned.
- 2 D-Glucose + Glycerol + 2 Palmitoyl-ACP (n-C16:0ACP) => 2 acyl carrier protein + Thermotoga maritima glycolipid 2 + 2 H2O in the cytoplasm. Thermotoga maritima glycolipid 2 formation, no gene assigned.